# MtlR regulon

Organism: Shewanella frigidimarina NCIMB 400
Source: RegPrecise 3
Regulator type: Transcription factor
Regulation mode: repressor
Size: 1 genes in 1 operons
Method: comparative genomics reconstruction; positions are relative to the first gene's start codon

Regulated operons:
- mtlP. Site: ACTTATTTTCTAAATAGGA at -30 (score 5.2). Genes: mtlP (Sfri_1901): Predicted mannitol permease.

Biological process: Mannitol utilization
Effector: Mannitol
Regulator family: SorC
Regulator locus tag: Sfri_1900
Regulog: MtlR - Shewanellaceae
